CD3E (Homo sapiens): relations recorded in NCI Pathway Interaction Database
These relations were computed from reaction records, so a cited paper may support only one of the underlying steps.

CD3E catalyses a step that follows the step catalysed by AGT [PMID 1883394, 8125934, 9846481, 10677043, 11287959, 11355880 and 11 more]; PTP4A3 [PMID 1883394, 8125934, 9846481, 10677043, 11287959, 11355880 and 11 more].